RAM1 (SGD:S000002248)
Organism: Saccharomyces cerevisiae S288C
Type: Gene Ontology causal activity model

Annotated activities:
- RAM1 acts in protein farnesylation [PMID 1763050]
- RAM1 has protein farnesyltransferase activity [PMID 9380709]
- RAM1 has zinc ion binding [PMID 30358795]
Other statements:
- RAM1 (part of protein farnesyltransferase complex) [PMID 8424764]